Text mining of the figure suggests these Homo sapiens genes: ULK1, ATG13, TFEB, SIRT1, ATG5, FOXO1, ATG7, BNIP3, ATF4

Caption: Nutrient sensing pathway and autophagy in diabetic nephropathy. Regulation of autophagy involves three major nutrition-sensing pathways: mTOR, AMPK, and SIRT1 signaling pathways. Excessive nutritional conditions, such as hyperglycemia, activate mTOR and inhibit AMPK and SIRT1. There is also crosstalk between these pathways, with SIRT1 activating AMPK and AMPK inhibiting mTOR. mTORC1:Mechanistic target of rapamycin complex 1; AMPK:Adenosine 5‘-monophosphate (AMP)-activated protein kinase; SIRT1:Silent information regulator 1; DKD:Diabetic kidney disease
Paper: mTOR-mediated nutrient sensing and oxidative stress pathways regulate autophagy: a key mechanism for traditional Chinese medicine to improve diabetic kidney disease. Liu Li, et al. Front Pharmacol. 2025;16(NA). PMC12055823, F1
Pathway figure: Nutrient sensing pathway and autophagy in diabetic nephropathy
